Organism: Rhodobacter capsulatus (Rhodopseudomonas capsulata)

Sub-pathway: L-isoleucine from 2-oxobutanoate
Step 3 of 4: Dihydroxy-acid dehydratase, gene ilvD, UniProt P31874, EC 4.2.1.9
  (2R)-2,3-dihydroxy-3-methylbutanoate => 3-methyl-2-oxobutanoate + H2O [RHEA:24809]
  (2R,3R)-2,3-dihydroxy-3-methylpentanoate => (S)-3-methyl-2-oxopentanoate + H2O [RHEA:27694]
  Cofactors: [2Fe-2S] cluster, Mg(2+)
  Function: Functions in the biosynthesis of branched-chain amino acids. Catalyzes the dehydration of (2R,3R)-2,3-dihydroxy-3-methylpentanoate (2,3-dihydroxy-3-methylvalerate) into 2-oxo-3-methylpentanoate (2-oxo-3-methylvalerate) and of (2R)-2,3-dihydroxy-3-methylbutanoate (2,3-dihydroxyisovalerate) into 2-oxo-3-methylbutanoate (2-oxoisovalerate), the penultimate precursor to L-isoleucine and L-valine, respectively. Is specific for the (R) isomer of 2,3-dihydroxy-3-methylbutanoate, with no catalytic activity against the (S) isomer.
  Evidence for the pathway: by similarity

Pathway: L-isoleucine biosynthesis (amino-acid biosynthesis) in Rhodobacter capsulatus (Rhodopseudomonas capsulata).
